Pathway figure: The glycolytic pathway in E
Paper: Entamoeba histolytica under Oxidative Stress: What Countermeasure Mechanisms Are in Place?. Erika Pineda, et al. Cells. 2017 Dec;6(4):44. PMC5755502, Figure 1

Caption: Schematic representation of the glycolytic pathway in E. histolytica. The diagram depicts the pathways that are present under (A) microaerophilic control conditions or (B) after exposure to reactive oxygen species (ROS) or nitric oxide (NO) (in red). The thickness of the arrows represents the relative flux rates through the enzymatic reactions. The size of the metabolite abbreviation represents its relative concentration within the trophozoites. Under stress condition, pyruvate:ferredoxin oxidoreductase (PFOR) and aldehyde/alcohol dehydrogenase (ADHE) (in blue) are inhibited. The metabolic intermediaries before PFOR and ADHE reactions (in green) are accumulated with the concomitant decrease in ethanol (EtOH) and adenosine triphosphate (ATP) production. Glcout, external glucose; Glcin, internal glucose. Adapted from [].
